MNXR134569: reaction in the MetaNetX namespace

Reaction: 1-guanidino-1-deoxy-scyllo-inositol 4-phosphate + L-arginine = streptidine 6-phosphate + L-ornithine
Not balanced or not checked.
Compounds:
- 1-guanidino-1-deoxy-scyllo-inositol 4-phosphate (MNXM2171; chebi:57656), C7H15N3O8P, charge -1, SMILES NC(=[NH2+])N[C@H]1[C@H](O)[C@@H](O)[C@H](OP(=O)([O-])[O-])[C@@H](O)[C@@H]1O
- L-arginine (MNXM739527; chebi:32682), C6H15N4O2, charge 1, SMILES NC(=[NH2+])NCCC[C@H]([NH3+])C(=O)[O-]
- streptidine 6-phosphate (MNXM3093; chebi:60106), C8H19N6O7P, charge 0, SMILES NC(=[NH2+])N[C@@H]1[C@@H](O)[C@H](O)[C@@H](OP(=O)([O-])[O-])[C@H](NC(N)=[NH2+])[C@H]1O
- L-ornithine (MNXM741175; chebi:46911), C5H13N2O2, charge 1, SMILES [NH3+]CCC[C@H]([NH3+])C(=O)[O-]

The same reaction in each source database:
- ModelSEED rxn03803: Ornithine + Streptidine 6-phosphate = L-Arginine + N-Amidino-scyllo-inosamine 4-phosphate
